RHEA:59532: (S)-reticuline + S-adenosyl-L-methionine = (S)-codamine + S-adenosyl-L-homocysteine + H(+)

Participants:
- (S)-reticuline [(S)-reticulinium(1+)]: CHEBI:57873; formula C19H24NO4, charge 1; SMILES COc1ccc(C[C@H]2c3cc(O)c(OC)cc3CC[NH+]2C)cc1O
- S-adenosyl-L-methionine [S-adenosyl-L-methionine zwitterion]: CHEBI:59789; formula C15H23N6O5S, charge 1; SMILES C[S+](CC[C@H]([NH3+])C(=O)[O-])C[C@H]1O[C@@H](n2cnc3c(N)ncnc32)[C@H](O)[C@@H]1O
- (S)-codamine [(S)-codamine(1+)]: CHEBI:143148; formula C20H26NO4, charge 1; SMILES COc1cc2c(cc1O)[C@H](Cc1ccc(OC)c(OC)c1)[NH+](C)CC2
- S-adenosyl-L-homocysteine [S-adenosyl-L-homocysteine zwitterion]: CHEBI:57856; formula C14H20N6O5S, charge 0; SMILES Nc1ncnc2c1ncn2[C@@H]1O[C@H](CSCC[C@H]([NH3+])C(=O)[O-])[C@@H](O)[C@H]1O
- H(+) [hydron]: CHEBI:15378; formula H, charge 1; SMILES [H+]
Reaction SMILES (left to right): COC1=CC=C(C[C@H]2C3=C(C=C(OC)C(O)=C3)CC[NH+]2C)C=C1O.C[S+](CC[C@H]([NH3+])C(=O)[O-])C[C@H]1O[C@@H](N2C=NC3=C2N=CN=C3N)[C@H](O)[C@@H]1O>>COC1=CC2=C(C=C1O)[C@H](CC1=CC=C(OC)C(OC)=C1)[NH+](C)CC2.NC1=NC=NC2=C1N=CN2[C@@H]1O[C@H](CSCC[C@H]([NH3+])C(=O)[O-])[C@@H](O)[C@H]1O.[H+]
Status: approved, chemically balanced.

Enzymes curated in Swiss-Prot (1 proteins, 1 organisms):
- Papaver somniferum (Opium poppy): SOMT1, Scoulerine-9-O-methyltransferase 1 (I3V6A7; physiological direction left-to-right; experimental; PMID:22535422)

Literature: PMID:22535422
